Organism: Lactococcus lactis subsp. lactis Il1403
Source: RegPrecise 3
Regulator type: RNA regulatory element
Size: 10 genes in 2 operons
Method: comparative genomics reconstruction; positions are relative to the first gene's start codon

Regulated operons:
Operon trpS
  Element: TAAAATTTAAAACAA... at -340 (score 94.1)
  trpS (L0358): Tryptophanyl-tRNA synthetase (EC 6.1.1.2) ## type 2
Operon trpE-trpG-trpD-trpC-trpF-yojC-yojB-trpB-trpA
  Element: TTTGAAAGTCGAGAA... at -315 (score 45.1)
  trpE (L0054): Anthranilate synthase, aminase component (EC 4.1.3.27) # TrpAa
  trpG (L0053): Anthranilate synthase, amidotransferase component (EC 4.1.3.27) @ Para-aminobenzoate synthase, amidotransferase component (EC 2.6.1.85) # TrpAb@PabAb
  trpD (L0052): Anthranilate phosphoribosyltransferase (EC 2.4.2.18)
  trpC (L0051): Indole-3-glycerol phosphate synthase (EC 4.1.1.48)
  trpF (L0050): Phosphoribosylanthranilate isomerase (EC 5.3.1.24)
  yojC (L96054): Acetyltransferase (EC 2.3.1.-)
  yojB (L95697): Acetyltransferase (EC 2.3.1.-)
  trpB (L0049): Tryptophan synthase beta chain (EC 4.2.1.20)
  trpA (L0048): Tryptophan synthase alpha chain (EC 4.2.1.20)

Regulon: T-box(Trp) regulon
Biological process: Amino acid metabolism
Effector: Trp-tRNA
Regulator family: RF00230
Regulog: T-box(Trp) - Streptococcaceae
